EGFR and JAK-STAT signaling
Why should we care about fly tumors?. James Castelli-Gair Hombría, et al. JAKSTAT. 2013 Apr 1;2(2):e23203. PMC3710316, Figure 1

Figure 1. The combined action of EGFR and JAK-STAT signaling results in tumor progression. (A) Epithelial growth in tissues with normal apico-basal cell polarity is controlled by the balanced activity of EGFR, JAK-STAT and other signaling pathways. Negative regulators such as Socs36E control pathway activity by modulating signaling output. (B) When EGFR is over activated (shown in bold), the epithelium proliferates excessively without necessarily causing metastasis. (C) Over proliferation and metastasis are promoted by the combined misregulation of EGFR and high JAK-STAT expression when the signaling balance is broken by the downregulation of Socs36E by bantam miRNA expression or by JNK mediated JAK-STAT activation.

Possible Drosophila melanogaster genes, matched automatically to the figure's text: Socs36E, Egfr, scrib
